EC 2.4.1.215: cis-zeatin O-beta-D-glucosyltransferase (BRENDA)
Reaction: UDP-glucose + cis-zeatin = UDP + O-beta-D-glucosyl-cis-zeatin
Class: Transferases > Glycosyltransferases > Hexosyltransferases
Synonyms: cis-zeatin O-beta-D-glucosyltransferase, cisZOG1, cZOGT1, cZOGT2, cZOGT3, OscZOG1, zeatin glycosyltransferase, zeatin O-glucosyltransferase, ZOG1
KEGG pathways: Biosynthesis of secondary metabolites; Zeatin biosynthesis
MetaCyc pathways: cytokinin-O-glucosides biosynthesis

Protein in Oryza sativa Japonica Group: Q0JB48, Os04g0556600 (Q7XU02), Os04g0556500 (Q7XU03) (Q0JB48: cZOGT3; three isozymes cZOGT1, cZOGT2, and cZOGT3, six nuclear genes cZOG; Os04g0556600 (Q7XU02): cZOGT2; three isozymes cZOGT1, cZOGT2, and cZOGT3, six nuclear genes cZOG; Os04g0556500 (Q7XU03): cZOGT1; three isozymes cZOGT1, cZOGT2, and cZOGT3, six nuclear genes cZOG) [Kudo 2012]; Os04g0271700 (Q7XSZ0) (var. Zhonghua 11, gene OscZOG1) [Shang 2015]
Natural substrates and products in Oryza sativa Japonica Group: UDP-glucose + cis-zeatin -> UDP + O-beta-D-glucosyl-cis-zeatin [Kudo 2012, Shang 2015]
Substrates and products in Oryza sativa Japonica Group: cZOGT1 also shows lower activity with cis-zeatin-riboside, and cZOGT1 also catalyzes O-glucosylation of 2-topolin in vitro [Kudo 2012]; cZOGT2 also shows lower activity with cis-zeatin-riboside, and cZOGT2 also catalyzes O-glucosylation of 2-topolin in vitro [Kudo 2012]; cZOGT3 also shows lower activity with cis-zeatin-riboside [Kudo 2012]; UDP-glucose + cis-zeatin -> UDP + O-beta-D-glucosyl-cis-zeatin (cZOGTs catalyze O-glucosylation specifically using UDP-Glc as a Glc donor) [Kudo 2012]
Metals and ions in Oryza sativa Japonica Group: Mg2+ (cZOGTs catalyze O-glucosylation in a Mg2+-dependent manner) [Kudo 2012]
Activators (+) in Oryza sativa Japonica Group: cZOGTs catalyze O-glucosylation in a ATP-independent manner [Kudo 2012]
KM in Oryza sativa Japonica Group: 0.124 mM for cis-zeatin (pH 7.0, 30°C) [Kudo 2012]; 0.196 mM for cis-zeatin (pH 6.0, 30°C) [Kudo 2012]; 0.33 mM for cis-zeatin (pH 6.0, 30°C) [Kudo 2012]
kcat in Oryza sativa Japonica Group: 0.16 s-1 for cis-zeatin (pH 7.0, 30°C) [Kudo 2012]; 0.53 s-1 for cis-zeatin (pH 6.0, 30°C) [Kudo 2012]; 0.9 s-1 for cis-zeatin (pH 6.0, 30°C) [Kudo 2012]
kcat/KM in Oryza sativa Japonica Group: 1.3 mM-1 s-1 for cis-zeatin (pH 7.0, 30°C) [Kudo 2012]; 1.6 mM-1 s-1 for cis-zeatin (pH 6.0, 30°C) [Kudo 2012]; 4.7 mM-1 s-1 for cis-zeatin (pH 6.0, 30°C) [Kudo 2012]
Function in Oryza sativa Japonica Group: malfunction (cZOGT3 overexpressing lines do not show shortened shoots) [Kudo 2012]; malfunction (transgenic rice lines ectopically overexpressing the cZOGT1 gene exhibit short-shoot phenotypes, delay of leaf senescence, and decrease in crown root number) [Kudo 2012]; malfunction (transgenic rice lines ectopically overexpressing the cZOGT2 gene exhibit short-shoot phenotypes, delay of leaf senescence, and decrease in crown root number) [Kudo 2012]; physiological function (cis-zeatin inhibits seminal root elongation and up-regulates cytokinin-inducible genes, and its activities are comparable to those of trans-zeatin. cis-Zeatin activity has a physiological impact on the growth and development of rice) [Kudo 2012]
Localisation in Oryza sativa Japonica Group: cytoplasm [Shang 2015]; nucleus [Shang 2015]
Source tissue in Oryza sativa Japonica Group: seedling [Kudo 2012, Shang 2015]; OscZOG1 is preferentially expressed in shoot and root meristematic tissues and nascent organs [Shang 2015]; root (OscZOG1 is highly expressed in primary root meristem and lateral root primordia in rice) [Shang 2015]; shoot [Shang 2015]
Variants in Oryza sativa Japonica Group: construction of enzyme OscZOG1-overexpression transgenic lines and knockout lines, phenotypes, overview. O-glucosides of cis-zeatin (cZOG) are increased significantly in shoots of the OscZOG1-overexpression transgenic rice line (OE-3) while no significant differences are found in the levels of transzeatin O-glucosides (tZOG) between wild-type and the overexpression transgenic line OE-3. In contrast, the amounts of cZOG are lower in shoots of the OscZOG1-RNAi transgenic line (Ri-1) comapred to the wild-type shoots. Levels of trans-zeatin and cis-zeatin are varied slightly among wild-type, the OscZOG1-RNAi transgenic line and OscZOG1-overexpression transgenic line [Shang 2015]
Subunits in Oryza sativa Japonica Group: x * 52200, cZOGT3, SDS-PAGE [Kudo 2012]; x * 55100, cZOGT1, SDS-PAGE [Kudo 2012]; x * 55400, cZOGT2, SDS-PAGE [Kudo 2012]
Molecular weight in Oryza sativa Japonica Group: 52200 Da (x * 52200, cZOGT3, SDS-PAGE) [Kudo 2012]; 55100 Da (x * 55100, cZOGT1, SDS-PAGE) [Kudo 2012]; 55400 Da (x * 55400, cZOGT2, SDS-PAGE) [Kudo 2012]
pH optimum in Oryza sativa Japonica Group: 6 [Kudo 2012]; 7 [Kudo 2012]
Temperature optimum in Oryza sativa Japonica Group: 30 °C (assay at) [Kudo 2012]
Cloning in Oryza sativa Japonica Group: cZOGT1, DNA and amino acid sequence determination and analysis, phylogenetic analysis, expression profiles of cZOGT genes in rice, overview [Kudo 2012]; cZOGT2, DNA and amino acid sequence determination and analysis, phylogenetic analysis, expression profiles of cZOGT genes in rice, overview [Kudo 2012]; cZOGT3, DNA and amino acid sequence determination and analysis, phylogenetic analysis, expression profiles of cZOGT genes in rice, overview [Kudo 2012]; gene OscZOG1, phylogenetic analysis, quantitative real-time RT-PCR enzyme expression analysis, recombinant expression of GFP-tagged enzyme OscZOG1 in Oryza sativa plants using Agrobacterium tumefaciens strain GV3101 transfection [Shang 2015]
Names used in Oryza sativa Japonica Group: cZOGT1 [Kudo 2012]; cZOGT2 [Kudo 2012]; cZOGT3 [Kudo 2012]; OscZOG1 [Shang 2015]; zeatin O-glucosyltransferase [Shang 2015]

Protein in Zea mays: CISZOG1 (Q93XP7) [Martin 2001, Veach 2003]; studied in [Mok 2005]; CISZOG1 (Q93XP7) (wild type and Ubi:ZOG1 maize line overexpressing the ZOG1 gene of Phaseolus lunatus, homozygous and heterozygous plants, overexpression of a trans-zeatin-glucosyltransferase changes the ratios between cis and trans isomers in the Ubi::ZOG1 homozygotes) [Rodo 2008]; CISZOG1 (Q93XP7) (phylogenic relationships between zeatin glycosyltransferases and closely related enzymes of bean, soybean, tomato, maize, rice, and Arabidopsis is studied) [Meek 2008]
Substrates and products in Zea mays: no substrates are sugar donors trans-zeatin, dihydrozeatin, respective nucleosides and sugar donors UDP-xylose, UDP-glucuronic acid, UDP-galactose, ADP-glucose, UDP-mannose [Martin 2001]; UDP-glucose + cis-zeatin -> UDP + O-beta-D-glucosyl-cis-zeatin (recombinant protein) [Martin 2001]; UDP-glucose + cis-zeatin -> UDP + O-beta-D-glucosyl-cis-zeatin [Veach 2003, Mok 2005, Rodo 2008, Meek 2008]; no activity with m-topolin [Mok 2005]; UDP-glucose + o-hydroxythidiazuron -> UDP + ? (128% of the activity with trans-zeatin) [Mok 2005]; UDP-glucose + o-topolin -> UDP + O-beta-D-glucosyl-o-topolin (490% of the activity with cis-zeatin) [Mok 2005]
Inhibitors (-) in Zea mays: benzyladenine [Veach 2003]; kinetin [Veach 2003]; N6-(DELTA2-isopentenyl)adenine [Veach 2003]; thidiazuron [Veach 2003]; trans-zeatin [Veach 2003]
KM in Zea mays: 0.046 mM for cis-zeatin (cisZOG1) [Veach 2003]; 0.11 mM for UDP-glucose (cisZOG1) [Veach 2003]; 0.05 mM for cis-zeatin [Mok 2005]; 0.18 mM for o-topolin [Mok 2005]
kcat in Zea mays: 0.01 s-1 for cis-zeatin [Mok 2005]; 0.03 s-1 for o-topolin [Mok 2005]
Source tissue in Zea mays: cob (lower level of mRNA) [Martin 2001]; kernel (lower level of mRNA) [Martin 2001]; leaf (very low levels of mRNA) [Martin 2001]; root (highest level of mRNA) [Martin 2001]; kernel [Veach 2003]; leaf (very weak expression of cisZOG1) [Veach 2003]; root (high expression of cisZOG1) [Veach 2003]; stem (high expression of cisZOG1) [Veach 2003]; leaf [Rodo 2008]; root [Rodo 2008]; tassel [Rodo 2008]
Molecular weight in Zea mays: 51100 Da (estimated from gene sequence) [Martin 2001]; 52000 Da [Veach 2003]
pH optimum in Zea mays: 7.5 [Veach 2003]
pI in Zea mays: 5.4 (theoretical value) [Veach 2003]
Cloning in Zea mays: expression in Escherichia coli [Martin 2001]; transgenic Zea mays plants are obtained using an Agrobacterium mediated transformation procedure, Ubi : ZOG1 maize line overexpressing the ZOG1 gene of Phaseolus lunatus display increased levels of zeatin-O-glucoside, zeatin O-glucosylation affects root formation, leaf development, chlorophyll content, senescence, male flower differentiation and the formation of tasselseed [Rodo 2008]
Purification in Zea mays: recombinant protein [Martin 2001]
Names used in Zea mays: cisZOG1 [Veach 2003, Mok 2005]; cis-zeatin O-beta-D-glucosyltransferase [Rodo 2008]; zeatin O-glucosyltransferase [Rodo 2008, Meek 2008]; ZOG1 [Rodo 2008, Meek 2008]; zeatin glycosyltransferase (GT) [Meek 2008]

Protein in Oryza sativa: studied in [Shang 2016]
Natural substrates and products in Oryza sativa: UDP-glucose + cis-zeatin -> UDP + O-beta-D-glucosyl-cis-zeatin [Shang 2016]
Function in Oryza sativa: malfunction (constitutive expression of OscZOG1 leads to negative effects on the formation of the grain-yielding traits with a marked increase in the accumulation levels of cis-zeatin O-glucoside (cZOG) in the transgenic rice plants. Growth of lateral roots is stimulated in OscZOG1 overexpression lines, but inhibited in OscZOG1 RNA interference lines. Modulation of OscZOG1 expression affects lateral root development in rice. The RNAi transgenic lines exhibit a higher plant height, whereas the plant height of the overexpression lines is reduced with respect to wild-type seedlings when grown in liquid culture conditions in greenhouse for 2 weeks, drastic enhancement of tiller numbers in RNAi transgenic lines, phenotypes, overview) [Shang 2016]; physiological function (putative zeatin O-glucosyltransferase OscZOG1 regulates root and shoot development and formation of agronomic traits in rice. Cytokinin plays a central role in regulating the activity of the reproductive shoot apical meristem (SAM), which is one parameter determining seed yield in crop plants. OscZOG1 regulates lateral root development. OscZOG1 is highly expressed in shoot meristematic tissues and functions in early seedling growth and tillering. OscZOG1 modulates adult plant height and flag leaf senescence. OscZOG1 regulates panicle development and seed formation) [Shang 2016]
Source tissue in Oryza sativa: OscZOG1 is preferentially expressed in shoot and root meristematic tissues and nascent organs. Th strong hybridization signals in the meristematic tissues of inflorescence suggests that OscZOG1 expression is targeted to cells in rapidly growing regions. The early activation of OscZOG1 expression in SAM, leaf primordia and young leaves suggest that OscZOG1 may play a critical role in early seedling growth [Shang 2016]; root (OscZOG1 is highly expressed in primary root meristem and lateral root primordia. Expression patterns of OscZOG1 during lateral root initiation, overview) [Shang 2016]; seedling [Shang 2016]; shoot [Shang 2016]; spikelet (during early developmental stages of spikelets, the strong hybridization signals are observed in floral meristem (FM) and the primordia of glumes, palea and lemma in out whorls While the stamen primordia are continuing to grow, OscZOG1 expression concentrates on the remaining tissue of the central meristem and developing stamens. At a late stage of spikelet development, the strong hybridization signals are observed in anther locules and filaments) [Shang 2016]
Variants in Oryza sativa: generation of transgenic rice lines by RNA interfering or overexpressing gene OscZOG1, encoding a putative zeatin-O-glucosyltransferase. The RNAi transgenic lines exhibit a higher plant height, whereas the plant height of the overexpression lines is reduced with respect to the wild-type seedlings when grown in liquid culture conditions in greenhouse for 2 weeks, drastic enhancement of tiller numbers in the RNAi transgenic lines. Overexpressing OscZOG1 leads to accumulation of cZOG in transgenic plants [Shang 2016]
Cloning in Oryza sativa: recombinant expression of GFP-tagged enzyme in Oryza sativa plants via transfection with the Agrobacterium tumefaciens strain GV3101 system. Quantitative RT-PCR enzyme expression analysis [Shang 2016]
Names used in Oryza sativa: cis-zeatin O-glucosyltransferase [Shang 2016]; cZOG1 [Shang 2016]; OscZOG1 [Shang 2016]; zeatin O-glucosyltransferase [Shang 2016]

Protein in Brassica napus: studied in [Trda 2017]
Natural substrates and products in Brassica napus: UDP-glucose + cis-zeatin -> UDP + 7-beta-D-glucosyl-cis-zeatin [Trda 2017]; UDP-glucose + cis-zeatin -> UDP + 9-beta-D-glucosyl-cis-zeatin [Trda 2017]
Function in Brassica napus: metabolism (in general, trans-zeatin (tZ) and N6-(DELTA2-isopentenyl)adenine (iP)-types predominate in the spectrum of cytokinins in Brassica napus, with N7-glucosides, namely tZ-N7-glucoside (tZ7G) and iPN7-glucoside (iP7G), representing the most abundant forms. Leptosphaeria maculans is a phytopathogenic fungus. It can produce cytokinins (CKs) in vitro and its CK profile differs from that in tissue of its host Brassica napus. At 7 dpi, CK levels remains statistically unaffected by the infection. With the progression of the infection, the levels of most CK forms increase at 10 dpi. The total CK content increases to 150% compared to mock-infected samples. The highest (240%) increase is observed for cis-zeatin (cZ)-type CKs. All of the detected cZ-type derivatives are induced by infection at 10 dpi, with the free cZ and cZ-N7-glucoside (cZ7G) reaching the highest concentrations. Infection with Leptosphaeria maculans modifies significantly the content of CKs in oilseed rape cotyledon leaves. Cytokinin spectrum and content, overview) [Trda 2017]
Expression in Brassica napus: up-regulated (Leptosphaeria maculans is a phytopathogenic fungus. It can produce cytokinins (CKs) in vitro and its CK profile differs from that in tissue of its host Brassica napus. At 7 dpi, CK levels remains statistically unaffected by the infection. With the progression of the infection, the levels of most CK forms increase at 10 dpi. The total CK content increases to 150% compared to mock-infected samples. The highest (240%) increase is observed for cis-zeatin (cZ)-type CKs. All of the detected cZ-type derivatives are induced by infection at 10 dpi, with the free cZ and cZ-N7-glucoside (cZ7G) reaching the highest concentrations. Infection with Leptosphaeria maculans modifies significantly the content of CKs in oilseed rape cotyledon leaves) [Trda 2017]
Source tissue in Brassica napus: cotyledon [Trda 2017]; leaf [Trda 2017]

Protein in Leptosphaeria maculans: studied in [Trda 2017]
Natural substrates and products in Leptosphaeria maculans: UDP-glucose + cis-zeatin -> UDP + O-beta-D-glucosyl-cis-zeatin [Trda 2017]; UDP-glucose + cis-zeatin -> UDP + 7-beta-D-glucosyl-cis-zeatin [Trda 2017]
Function in Leptosphaeria maculans: metabolism (the fungus Leptosphaeria maculans strain JN3 contains both cis- and trans-zeatin O-glucosyltransferases (EC 2.4.1.215 and EC 2.4.1.203), and a cis-trans-isomerase, that are all involved in the cytokinin (CK) metabolism of the pathogenic fungus. Among the glucosides, glucosides of trans-zeatin (tZ) and N7-glucosides (iP7G) are detected, whereas N9-glucosides are mostly missing in the mycelium. The most abundant metabolite of the tZ-type cytokinins is O-beta-D-glucosyl-trans-zeatin (tZOG). The tZ feeding increases cis-zeatin (cZ). At 9 days, the sum of total CKs in the mycelium increases compared to 7 days, mainly due to the increase of cis-zeatin (cZ)-type CKs, the free cZ especially being the highly predominant CK derivative. Leptosphaeria maculans can produce CKs in vitro and its CK profile differs from that of its host Brassica napus tissue. Leptosphaeria maculans metabolizes exogenously added CKs (iP, tZ, cZ, all at 0.001 mM). Cytokinin spectrum and content, overview. The cis-trans-isomerase performs zeatin cis-trans isomerisation in Leptosphaeria maculans) [Trda 2017]
Source tissue in Leptosphaeria maculans: mycelium [Trda 2017]
Names used in Leptosphaeria maculans: cis-zeatin O-glucosyltransferase [Trda 2017]; cZOG [Trda 2017]

Protein in Leptosphaeria maculans JN3 / Leptosphaeria maculans v23.1.3: studied in [Trda 2017]
Natural substrates and products in Leptosphaeria maculans JN3 / Leptosphaeria maculans v23.1.3: UDP-glucose + cis-zeatin -> UDP + O-beta-D-glucosyl-cis-zeatin [Trda 2017]; UDP-glucose + cis-zeatin -> UDP + 7-beta-D-glucosyl-cis-zeatin [Trda 2017]

References:
[Martin 2001] Martin, R.C.; Mok, M.C.; Habben, J.E.; Mok, D.W.S. A maize cytokinin gene encoding an O-glucosyltransferase specific to cis-zeatin (2001), Proc. Natl. Acad. Sci. USA, 98, 5922-5926.
[Veach 2003] Veach, Y.K.; Martin, R.C.; Mok, D.W.; Malbeck, J.; Vankova, R.; Mok, M.C. O-Glucosylation of cis-zeatin in maize. Characterization of genes, enzymes, and endogenous cytokinins (2003), Plant Physiol., 131, 1374-1380.
[Mok 2005] Mok, M.C.; Martin, R.C.; Dobrev, P.I.; Vankova, R.; Ho, P.S.; Yonekura-Sakakibara, K.; Sakakibara, H.; Mok, D.W. Topolins and hydroxylated thidiazuron derivatives are substrates of cytokinin O-glucosyltransferase with position specificity related to receptor recognition (2005), Plant Physiol., 137, 1057-1066.
[Rodo 2008] Rodo, A.P.; Brugiere, N.; Vankova, R.; Malbeck, J.; Olson, J.M.; Haines, S.C.; Martin, R.C.; Habben, J.E.; Mok, D.W.; Mok, M.C. Over-expression of a zeatin O-glucosylation gene in maize leads to growth retardation and tasselseed formation (2008), J. Exp. Bot., 59, 2673-2686.
[Meek 2008] Meek, L.; Martin, R.C.; Shan, X.; Karplus, P.A.; Mok, D.W.; Mok, M.C. Isolation of Legume Glycosyltransferases and Active Site Mapping of the Phaseolus lunatus Zeatin O-glucosyltransferase ZOG1 (2008), J. Plant Growth Regul., 27, 192-201.
[Kudo 2012] Kudo, T.; Makita, N.; Kojima, M.; Tokunaga, H.; Sakakibara, H. Cytokinin activity of cis-zeatin and phenotypic alterations induced by overexpression of putative cis-zeatin-O-glucosyltransferase in rice (2012), Plant Physiol., 160, 319-331.
[Shang 2015] Shang, X.; Xie, R.; Tian, H.; Wang, Q.; Guo, F. Putative zeatin O-glucosyltransferase OscZOG1 regulates root and shoot development and formation of agronomic traits in rice (2015), J. Integr. Plant Biol., 58, 627-641.
[Trda 2017] Trda, L.; Baresova, M.; Sasek, V.; Novakova, M.; Zahajska, L.; Dobrev, P.I.; Motyka, V.; Burketova, L. Cytokinin metabolism of pathogenic fungus Leptosphaeria maculans involves isopentenyltransferase, adenosine kinase and cytokinin oxidase/dehydrogenase (2017), Front. Microbiol., 8, 1374 .
[Shang 2016] Shang, X.; Xie, R.; Tian, H.; Wang, Q.; Guo, F. Putative zeatin O-glucosyltransferase OscZOG1 regulates root and shoot development and formation of agronomic traits in rice (2016), J. Integr. Plant Biol., 58, 627-641 .